indole-3-carbaldehyde
Mus musculus, Comparative Toxicogenomics Database, MeSH C012381

Effects on cell and tissue processes:
- [bisphenol F affects indole metabolic process] which results in increased abundance of indole-3-carbaldehyde, in Liver (PMID 38685157)
